transmembrane sensor
KEGG ortholog K07165
Symbol: fecR

Pathways:
- Two-component system (map02020)

Genes in model organisms:
- Escherichia coli K-12 MG1655: fecR
- Pseudomonas aeruginosa PAO1: PA0150, PA0471, PA1301, femR, PA2051, PA2094, fpvR, foxR, PA3409, PA3900

Cross-references:
- COG: COG3712

References:
- Van Hove B et al. Novel two-component transmembrane transcription control: regulation of iron dicitrate transport in Escherichia coli K-12. J Bacteriol 172:6749-58 (1990) PMID:2254251
